Signaling by noradrenaline mediated by ADRB3 receptor via G-alpha-s (activatory)_Detrusor relaxation (Human)
GO-CAM causal activity model. Organism: Homo sapiens.
Gene products: ADCY6, ADRB3, GNAS

Steps, upstream to downstream:
1. beta3-adrenergic receptor activity, enabled by ADRB3 [direct assay: PMID 10188996]
   input: GNAS [GO_REF:0000024]
   occurs in: plasma membrane [GO_REF:0000033]
   part of: adenylate cyclase-activating adrenergic receptor signaling pathway (part of negative regulation of smooth muscle contraction) [GO_REF:0000024]
   small-molecule activator (+): (R)-noradrenaline(1+)
   directly positively regulates (+) step 2 (GNAS G protein activity) [direct assay: PMID 37963465]

2. G protein activity, enabled by GNAS [direct assay: PMID 17110384]
   occurs in: cytoplasmic side of plasma membrane [PMID 12135370]
   part of: adenylate cyclase-activating G protein-coupled receptor signaling pathway [PMID 17110384]
   directly positively regulates (+) step 3 (ADCY6 adenylate cyclase activity) [direct assay: PMID 17110384]

3. adenylate cyclase activity, enabled by ADCY6 [direct assay: PMID 17916776, PMID 23842570]
   output: 3',5'-cyclic AMP [PMID 17916776, PMID 23842570]
   part of: adenylate cyclase-activating G protein-coupled receptor signaling pathway [PMID 17110384]